Hemorrhagic fever with renal syndrome
KEGG disease H00389
Category: Viral infectious disease

Hemorrhagic fever with renal syndrome (HFRS) is a group of diseases caused by hantaviruses which are members of family Bunyaviridae. Rodents and Soricomorpha species are natural reservoirs of these viruses, and humans acquire infection by inhaling the excreta of infected animals. HFRS is characterized by renal failure, hemorrhages, and shock. The serotype Puumala virus also causes nephropathia epidemica, a milder variant of HFRS.

Pathogens:
* Hantaan virus
* Seoul virus
* Dobrava-Belgrade virus
* Puumala virus

Classification:
* Human diseases in ICD-11 classification > 01 Certain infectious or parasitic diseases > Certain zoonotic viral diseases > 1D62  Hantavirus disease
* Genome-based classification of infectious diseases > Viral infections > Infections caused by -ssRNA viruses
* Infectious diseases by law in Japan [br08406.html]
* Specified pathogens by law in Japan [br08416.html]

Cross-references:
* ICD-11: 1D62.0
* MeSH: D006480

References:
* Zeier M et al. New ecological aspects of hantavirus infection: a change of a paradigm and a challenge of prevention--a review. Virus Genes 30:157-80 (2005) doi:10.1007/s11262-004-5625-2
* Kariwa H et al. Isolation and characterization of hantaviruses in Far East Russia and etiology of hemorrhagic fever with renal syndrome in the region. Am J Trop Med Hyg 86:545-53 (2012) doi:10.4269/ajtmh.2012.11-0297
